butoconazole
Homo sapiens, Comparative Toxicogenomics Database, MeSH C017125

Butoconazole results in decreased activity of protein:
- KCNH2 (PMID 28551711)

Butoconazole results in increased activity of protein:
- NR1I2 (PMID 25455453)
